Source: MetaCyc pathway diagram

Processes:
1. H+ + NADPH + acetyl-CoA + malonyl-CoA => coenzyme A + CO2 + a long-chain acyl-CoA + NADP+
   catalysed by: fatty acid synthase (fatty acid synthase, α subunit, fatty acid synthase, β subunit)

Pathway name: fatty acid biosynthesis (concise)

Identifier: PWY-5970
